Possible Homo sapiens genes, matched automatically to the figure's text: PIM1, PIM2, SOCS2, HIF1A, HOXA9, NIN, PIM3

Caption: A PIM kinase family gene structures. The gene structures of the PIM kinase family consist of six codons surrounded by large untranslated regions (UTR). Within each gene, there are alternative start codons (*) that correspond to different mRNA transcripts, resulting in various isoforms. These isoforms contain a serine/threonine kinase domain, with molecular weights ranging from 34–44 kDa. The largest isoform is depicted in detail, highlighting the locations of the kinase domain, hinge regions, and key sites such as K67, H68, P81, P123, and S261 for PIM1; P119, K121, D128, and E171 for PIM2; and Q86V86 and S190 for PIM3. B Transcription factors responsible for PIM1 gene transcription. Growth factors and cytokines found in cancer cells trigger the activation of intracellular tyrosine kinases and receptor-associated kinases, such as Janus Kinase. This leads to the activation of STATs through tyrosine phosphorylation. Once phosphorylated, STAT3s form dimers through phosphotyrosine-SH2 linkage and move to the nucleus. In the nucleus, they promote the transcription of target genes, such as PIM1, resulting in the upregulation of PIM1 mRNA. Additionally, PIM protein levels are increased by hypoxia due to HIF1α. Green and red arrows represent activating and inactivating pathways, respectively
Paper: PIM1 kinase and its diverse substrate in solid tumors. Rituparna Choudhury, et al. Cell Commun Signal. 2024;22(NA). PMC11531143, F1
Pathway figure: PIM kinase family gene structures
